# frovatriptan
Type: chemical
Organism: Homo sapiens
Identifier: CHEBI:134991

Targets:
1. frovatriptan (chemical) up-regulates the activity of HTR1A by chemical activation. PMID 9986723
2. frovatriptan (chemical) up-regulates the activity of HTR1B by chemical activation. PMID 9986723
3. frovatriptan (chemical) up-regulates the activity of HTR1D by chemical activation. PMID 9986723